Drug: Oxyphencyclimine hydrochloride (JAN)
KEGG drug D01006
Also called: Daricon (TN)

Properties
* Formula: C20H28N2O3. HCl
* Exact mass: 380.1867
* Mol weight: 380.91

Efficacy
* Antispasmodic, Muscarinic acetylcholine receptor antagonist

Targets
* CHRM1
* CHRM2
* CHRM3

Pathways of the targets
* cAMP signaling pathway (hsa04024)
* Neuroactive ligand-receptor interaction (hsa04080)
* Cholinergic synapse (hsa04725)
* Gastric acid secretion (hsa04971)
* Pancreatic secretion (hsa04972)

Class
* Neuropsychiatric agent
* DG01491  Muscarinic cholinergic receptor antagonist

Classification
* Anatomical Therapeutic Chemical (ATC) classification > A ALIMENTARY TRACT AND METABOLISM > A03 DRUGS FOR FUNCTIONAL GASTROINTESTINAL DISORDERS > A03A DRUGS FOR FUNCTIONAL GASTROINTESTINAL DISORDERS > A03AA Synthetic anticholinergics, esters with tertiary amino group > A03AA01 Oxyphencyclimine
* Risk category of Japanese OTC drugs > Second-class OTC drugs > Inorganic and organic chemicals > Oxyphencyclimine
* Drug groups > Neuropsychiatric agent > DG01491  Muscarinic cholinergic receptor antagonist > DG00029  Oxyphencyclimine
* Target-based classification of drugs > G Protein-coupled receptors > Rhodopsin family > Acetylcholine (muscarinic) > CHRM1
* Target-based classification of drugs > G Protein-coupled receptors > Rhodopsin family > Acetylcholine (muscarinic) > CHRM2
* Target-based classification of drugs > G Protein-coupled receptors > Rhodopsin family > Acetylcholine (muscarinic) > CHRM3

Comment
* ATC code: A03AA01
* Chemical structure group: DG00029

Cross-references
* CAS: 125-52-0
* PubChem: 7848069
* ChEBI: 7869
* LigandBox: D01006
* J-GLOBAL: J300.500C
